Organism: Mycolicibacterium vanbaalenii (strain DSM 7251 / JCM 13017 / BCRC 16820 / KCTC 9966 / NRRL B-24157 / PYR-1) (Mycobacterium vanbaalenii)

Member: Glucose-1-phosphate adenylyltransferase, gene glgC (Mvan_4503), UniProt A1TDM8, EC 2.7.7.27
  alpha-D-glucose 1-phosphate + ATP + H(+) = ADP-alpha-D-glucose + diphosphate [RHEA:12120]
  Evidence for the pathway: by sequence model
Member: Maltokinase, gene mak (Mvan_5735), UniProt A1TH50, EC 2.7.1.175
  D-maltose + ATP = alpha-maltose 1-phosphate + ADP + H(+) [RHEA:31915]
  Function: Catalyzes the ATP-dependent phosphorylation of maltose to maltose 1-phosphate. Is involved in a branched alpha-glucan biosynthetic pathway from trehalose, together with TreS, GlgE and GlgB (By similarity).

Pathway: glycogen biosynthesis (glycan biosynthesis) in Mycolicibacterium vanbaalenii (strain DSM 7251 / JCM 13017 / BCRC 16820 / KCTC 9966 / NRRL B-24157 / PYR-1) (Mycobacterium vanbaalenii).
